MNXR194651: reaction in the MetaNetX namespace

Reaction: L-arginyl-[protein] (MNXM1090164) + dTDP-beta-L-rhamnose (MNXM1106112) = N(omega)-(alpha-L-rhamnosyl)-L-arginyl-[protein] (MNXM1135062) + dTDP (MNXM152)
Not balanced or not checked.

The same reaction in each source database:
- Rhea 66692: dTDP-beta-L-rhamnose + L-arginyl-[protein] = N(omega)-(alpha-L-rhamnosyl)-L-arginyl-[protein] + dTDP + H(+)
